Possible Homo sapiens genes, matched automatically to the figure's text: FASTK, BAK1, BAX

Caption: Schematic summary of the present findings. On the basis of the results of the current study, we propose that CB irradiation triggers reactivation of the MEK–ERK pathway subsequent to initial downregulation, which then initiates the mitochondrial pathway of caspase cascade activation, culminating in apoptotic death of glioma cells. Molecules involved in this cell death signaling pathway could be new targets for augmentation of CB therapy against gliomas. For instance, EGF may be used for MEK–ERK pathway activation, ABT-737 for the activation of mitochondrial apoptosis, and SMAC mimetics for caspase cascade activation
Paper: MEK–ERK-dependent multiple caspase activation by mitochondrial proapoptotic Bcl-2 family proteins is essential for heavy ion irradiation-induced glioma cell death. A Tomiyama, et al. Cell Death Dis. 2010 Jul;1(7):e60. PMC3039836, Figure 7
Pathway figure: Schematic summary of the present findings
